Raloxifene Hydrochloride
Oryctolagus cuniculus, Comparative Toxicogenomics Database, MeSH D020849

Raloxifene Hydrochloride results in decreased expression of mRNA:
- MMP2, MMP3, MMP9 (PMID 17582780)

Raloxifene Hydrochloride results in decreased activity of protein:
- MMP2 (PMID 17582780)

Interactions in context:
- Raloxifene Hydrochloride inhibits the reaction [IL1B protein results in increased abundance of Nitric Oxide] (PMID 17068060)
